HET0016
Oryctolagus cuniculus, Comparative Toxicogenomics Database, MeSH C000708209

HET0016 results in increased activity of protein:
- PLD1 (PMID 15964316)
